MNXR156642: R 3 hydroxydecanoic acid exchange

Reaction: 3 hydroxydecanoic acid [side 1] = 3 hydroxydecanoic acid [side 2]
Mass and charge balanced. Transport between compartments.
Compounds:
- 3 hydroxydecanoic acid (MNXM1092438; biggM:R_3hdcaa)

The same reaction in each source database:
- BiGG EX_R_3hdcaa_e (R 3 hydroxydecanoic acid exchange): 3 hydroxydecanoic acid [model boundary] = 3 hydroxydecanoic acid [extracellular]
- BiGG RHA100tex (R 3 Hydroxy acid transport diffusion C100 extracellular to periplasm): 3 hydroxydecanoic acid [extracellular] = 3 hydroxydecanoic acid [periplasm]
- BiGG RHA100tpp (R 3 Hydroxy acid transport diffusion C100 periplasm): 3 hydroxydecanoic acid [cytosol] = 3 hydroxydecanoic acid [periplasm]
